Ligand: PF‐06928215
Type: synthetic organic

Targets:
1. cyclic GMP-AMP synthase [CGAS] (inhibitor, inhibition; pIC50 5.3; human; PMID 28934246)
2. cyclic GMP-AMP synthase [CGAS] (inhibitor, inhibition; pKd 6.7; human; PMID 28934246)